Possible Homo sapiens genes, matched automatically to the figure's text: C3, MASP1, MASP2, C4A, C5, C6
Possible Mus musculus genes, matched automatically to the figure's text: C3, Masp1, Masp2, C4a, Hc5, C6

Caption: Diagram showing the effects of knockout or blockade of specific elements of the alternative, classical and lectin pathways of complement activation on the pathogenesis of anti-MPO induced murine crescentic glomerulonephritis. Note that disruption of the alternative pathway, and blockade of C5 and C5aR inhibits disease; but not disruption of the classical or lectin pathways, depletion of C6 or blockade of C3aR (shown only in vitro). This figure is based on data reported in references 14, 16, 17 and 20.
Paper: Complement in ANCA-Associated Vasculitis. J Charles Jennette, et al. Semin Nephrol. ;33(6):557-564. PMC4083854, F2
Pathway figure: Diagram showing the effects of knockout or blockade of specific elements of the alternative, classical and lectin pathways of complement activation on the pathogenesis of anti-MPO induced murine crescentic glomerulonephritis
